Overexpression of AtTTP Affects ARF17 Expression and Leads to Male Sterility in Arabidopsis
Overexpression of AtTTP Affects ARF17 Expression and Leads to Male Sterility in Arabidopsis. Zhi-Hao Shi, et al. PLoS One. 2015;10(3):e0117317. PMC4378849, F6

Black arrow: direct regulation has been demonstrated; Dotted arrow: the regulatory mechanism remains unclear.
